Sphingomyelin and ceramide metabolism

Organism: Plasmodium falciparum 3D7
Source: Malaria Parasite Metabolic Pathways (MPMP)

Category: Biochemistry > Lipid metabolism

Roles in the map and the genes that fill them:
- 3-dehydrosphinganine reductase: PF3D7_0409500 (conserved Plasmodium protein, unknown function)
- Ceramide glucosyltransferase: PF3D7_1141600 (dolichol-phosphate mannosyltransferase)
- CERS: PF3D7_1403700 (translocation associated membrane protein, putative)
- fatty acid elongation protein, GNS1/SUR4 family, putative: PF3D7_0109300 (fatty acid elongation protein)
- Glycolipid transfer protein: PF3D7_0915800 (glycolipid transfer protein, putative)
- long chain fatty acid elongation enzyme, putative: PF3D7_0920000 (elongation of fatty acids protein, putative)
- long-chain-fatty-acid-CoA ligase: PF3D7_0215000 (acyl-CoA synthetase); PF3D7_0215300 (acyl-CoA synthetase); PF3D7_0301000 (acyl-CoA synthetase); PF3D7_0401900 (acyl-CoA synthetase); PF3D7_0525100 (acyl-CoA synthetase); PF3D7_0619500 (acyl-CoA synthetase); PF3D7_0731600 (acyl-CoA synthetase); PF3D7_1200700 (acyl-CoA synthetase); PF3D7_1238800 (acyl-CoA synthetase); PF3D7_1253400 (acyl-CoA synthetase); PF3D7_1372400 (acyl-CoA synthetase); PF3D7_1479000 (acyl-CoA synthetase)
- long-chain-fatty-acid-CoA ligase: PF3D7_1477900 (acyl-CoA synthetase, pseudogene)
- Neutral-sphingomyelinase activator: PF3D7_1124100 (beach domain-containing protein, putative)
- phosphatidate phosphatase: PF3D7_0805600 (phosphatidic acid phosphatase 2; phospholipid phosphatase pap2)
- phospholipid transfer protein: PF3D7_0104200 (StAR-related lipid transfer protein)
- phospholipid transfer protein: PF3D7_1463600 (conserved Plasmodium protein, unknown function)
- serine palmitoyltransferase, putative: PF3D7_1415700
- sphingomyelin phosphodiesterase: PF3D7_1238600
- Sphingomyelin synthase: PF3D7_0625000 (sphingomyelin synthase 1, putative)
- Sphingomyelin synthase: PF3D7_0625100 (sphingomyelin synthase 2, putative)
- Sphingosine N-acyltransferase: PF3D7_0508200 (longevity-assurance (LAG1) protein, putative)
- Sphingosine N-acyltransferase: PF3D7_1403700 (translocation associated membrane protein, putative)
- UTP--glucose-1-phosphate uridylyltransferase: PF3D7_0517500 (UTP--glucose-1-phosphate uridylyltransferase, putative)
